Curated chemical-gene interactions, Comparative Toxicogenomics Database
Organism: Homo sapiens

The compound results in decreased activity of protein:
- DPP4 (PMID 21186796)

Compound: saxagliptin (MeSH C502994)
